Pax9 (paired box 9)
Mus musculus, TRRUST v2

Content: regulatory links found by sentence-based text mining and checked by hand

Targets reported both ways (1):
- Bmp4 (bone morphogenetic protein 4): PMID 21297014, 26136503
